Chorismate biosynthesis in Methylorubrum populi (strain ATCC BAA-705 / NCIMB 13946 / BJ001) (Methylobacterium populi)

Class: Metabolic intermediate biosynthesis

Sub-pathway: chorismate from D-erythrose 4-phosphate and phosphoenolpyruvate
Step 6 of 7: 3-phosphoshikimate 1-carboxyvinyltransferase, gene aroA (Mpop_2085), UniProt B1ZLG6, EC 2.5.1.19
  3-phosphoshikimate + phosphoenolpyruvate => 5-O-(1-carboxyvinyl)-3-phosphoshikimate + phosphate [RHEA:21256]
  Location: Cytoplasm
  Evidence for the pathway: by sequence model
Step 7 of 7: Chorismate synthase, gene aroC (Mpop_3176), UniProt B1ZHL0, EC 4.2.3.5
  5-O-(1-carboxyvinyl)-3-phosphoshikimate = chorismate + phosphate [RHEA:21020]
  Cofactors: FMNH2
  Evidence for the pathway: by sequence model
